Drug: Alferminogene tadenovec (USAN/INN)
KEGG drug D08847

Properties
Type: Gene therapy product

Efficacy
Angiogenesis promoter

Comment
Adenovirus serotype 5 (Ad5) vector carrying FGF4Treatment of coronary artery disease

Cross-references
CAS: 473553-86-5
PubChem: 96025530
